# Tpm1 (tropomyosin 1, alpha)

Organism: Mus musculus
Source: PhosphoSitePlus regulatory sites

Modified sites with a known effect (1):
- S283 phosphorylation: HALNDMTsI______ | domain Tropomyosin | function: enzymatic activity, induced; phosphorylation | process: cytoskeletal reorganization; transcription, inhibited; signaling pathway regulation | note: slows the Ca2+ regulation of myofilament; S283A mutant increases phosphorylation of PLB S16; regulation of muscle contraction and relaxation; phosphorylation of TPM1 at S283 causes a decrease in phosphorylation of PLB at S16 and T17.;  modulates development of cardiac hypertrophy; Impairs diastolic function, regulates ERK pathway | PMID 23148217; 23232082; 23960072; 30567734

Protein type: Actin-binding; Motility/polarity/chemotaxis; Motor
UniProt: P58771
